A glycan

Properties:
- Mass: 980.9 (Cer)
- Composition: (Gal)2 (GalNAc)1 (Glc)1 (Neu5Ac)1 (Cer)1

Name of this glycan: GM1b, positional analog
KEGG glycan G05253
Also called: (Gal)2 (GalNAc)1 (Glc)1 (Neu5Ac)1 (Cer)1

Cross-references:
- CCSD
- GlyTouCan: G71659FD
- JCGGDB: JCGG-STR027123
- LipidBank: GSG3058
